MNXR157564: Glycyl-glycine endopeptidase LytM

Reaction: Peptidoglycan monomer: ditrans,octacis-undecaprenyldiphospho-N-acetyl-(N-acetylglucosaminyl)muramoyl-L-alanyl-gamma-D-isoglutaminyl-L-lysyl-(glycyl)5-D-alanyl-D-alanine (MNXM1093936) [side 1] + 5 glycine (MNXM29) [side 2] = Peptide (MNXM729068) [side 1]
Not balanced or not checked. Transport between compartments.
Compounds:
- Peptidoglycan monomer: ditrans,octacis-undecaprenyldiphospho-N-acetyl-(N-acetylglucosaminyl)muramoyl-L-alanyl-gamma-D-isoglutaminyl-L-lysyl-(glycyl)5-D-alanyl-D-alanine (MNXM1093936; biggM:pepm)
- glycine (MNXM29; chebi:57305), C2H5NO2, charge 0, SMILES [NH3+]CC(=O)[O-]
- Peptide (MNXM729068; biggM:pepd)

The same reaction in each source database:
- BiGG GGEP (Glycyl-glycine endopeptidase LytM): 5 Glycine [cytosol] + Peptidoglycan monomer: ditrans,octacis-undecaprenyldiphospho-N-acetyl-(N-acetylglucosaminyl)muramoyl-L-alanyl-gamma-D-isoglutaminyl-L-lysyl-(glycyl)5-D-alanyl-D-alanine [w] = Peptide C2H4NO2RC2H2NOR [w]
